Organism: Mus musculus
Source: CellChatDB v2

Ligand -> receptor pairs (+ joins subunits):
1. Tnfsf12 -> Tnfrsf12a (secreted signaling; KEGG: mmu04060)

Ligand-side genes: Tnfsf12 (Tumor necrosis factor ligand superfamily member 12)
Receptor genes: Tnfrsf12a (Tumor necrosis factor receptor superfamily member 12A)

Signalling family: TWEAK signalling